Pathway figure: Memory-phenotype CD4+ T Lymphocytes: A Novel Therapeutic Target in Infectious or Autoimmune Diseases?
Paper: Memory-phenotype CD4+ T Lymphocytes: A Novel Therapeutic Target in Infectious or Autoimmune Diseases?. Takeshi Kawabe. JMA J. 2022 Jul 15;5(3):298-306. PMC9358264, F3

Caption: Contribution of different types of antigen-presenting cells to MP1 development.For MP cell development, antigen-presenting cells including DCs are essential to provide naïve precursors with self-Ag/MHC as well as costimulatory/coinhibitory signals. Additionally, DC1s play an inevitable role in homeostatic MP1 differentiation. This DC subset tonically produces IL-12 in response to some self-derived agonists (unidentified) via TLR7-MyD88 signaling pathway in steady state.
